Reaction catalysed:
- 3-oxoadipate + succinyl-CoA = 3-oxoadipyl-CoA + succinate
Rhea reactions: 3-oxoadipate + succinyl-CoA = 3-oxoadipyl-CoA + succinate (RHEA:12048)
Pathways recorded on its proteins:
- Aromatic compound metabolism; beta-ketoadipate pathway; acetyl-CoA and succinyl-CoA from 3-oxoadipate (7)

Swiss-Prot proteins (7 in 4 organisms):
- Acinetobacter baylyi (strain ATCC 33305 / BD413 / ADP1): pcaI (Q43973), pcaJ (Q59091)
- Pseudomonas knackmussii (strain DSM 6978 / CCUG 54928 / LMG 23759 / B13): catI (Q8VPF3), catJ (Q8VPF2)
- Pseudomonas putida (Arthrobacter siderocapsulatus): pcaI (Q01103), pcaJ (P0A102)
- Pseudomonas putida (strain ATCC 47054 / DSM 6125 / CFBP 8728 / NCIMB 11950 / KT2440): pcaJ (P0A101)

This is EC 2.8.3.6, 3-oxoadipate CoA-transferase.
Other names: beta-ketoadipate:succinyl-CoA transferase
Class: Transferases (EC 2.-.-.-) > Transferring sulfur-containing groups (EC 2.8.-.-) > CoA-transferases (EC 2.8.3.-)
Comments:
- The enzyme, often found in soil bacteria and fungi, is involved in the catabolism of a variety of aromatic compounds, including catechol and protocatechuate, which are degraded via 3-oxoadipate.
